Organism: Sodalis glossinidius (strain morsitans)

Sub-pathway: 5-amino-1-(5-phospho-D-ribosyl)imidazole-4-carboxamide from 5-amino-1-(5-phospho-D-ribosyl)imidazole-4-carboxylate
Step 1 of 2: Phosphoribosylaminoimidazole-succinocarboxamide synthase, gene purC (SG1724), UniProt Q2NS76, EC 6.3.2.6
  5-amino-1-(5-phospho-D-ribosyl)imidazole-4-carboxylate + L-aspartate + ATP = (2S)-2-[5-amino-1-(5-phospho-beta-D-ribosyl)imidazole-4-carboxamido]succinate + ADP + phosphate + 2 H(+) [RHEA:22628]
  Evidence for the pathway: by sequence model

Sub-pathway: 5-formamido-1-(5-phospho-D-ribosyl)imidazole-4-carboxamide from 5-amino-1-(5-phospho-D-ribosyl)imidazole-4-carboxamide (10-formyl THF route)
Step 1 of 1: Bifunctional purine biosynthesis protein PurH, gene purH (SG0143), UniProt Q2NWQ7, EC 2.1.2.3, 3.5.4.10
  (6R)-10-formyltetrahydrofolate + 5-amino-1-(5-phospho-beta-D-ribosyl)imidazole-4-carboxamide = 5-formamido-1-(5-phospho-D-ribosyl)imidazole-4-carboxamide + (6S)-5,6,7,8-tetrahydrofolate [RHEA:22192]
  IMP + H2O = 5-formamido-1-(5-phospho-D-ribosyl)imidazole-4-carboxamide [RHEA:18445]
  Evidence for the pathway: by sequence model

Sub-pathway: IMP from 5-formamido-1-(5-phospho-D-ribosyl)imidazole-4-carboxamide
Step 1 of 1: Bifunctional purine biosynthesis protein PurH, gene purH (SG0143), UniProt Q2NWQ7, EC 2.1.2.3, 3.5.4.10
  (6R)-10-formyltetrahydrofolate + 5-amino-1-(5-phospho-beta-D-ribosyl)imidazole-4-carboxamide = 5-formamido-1-(5-phospho-D-ribosyl)imidazole-4-carboxamide + (6S)-5,6,7,8-tetrahydrofolate [RHEA:22192]
  IMP + H2O = 5-formamido-1-(5-phospho-D-ribosyl)imidazole-4-carboxamide [RHEA:18445]
  Evidence for the pathway: by sequence model

Sub-pathway: N(2)-formyl-N(1)-(5-phospho-D-ribosyl)glycinamide from N(1)-(5-phospho-D-ribosyl)glycinamide (formate route)
Step 1 of 1: Formate-dependent phosphoribosylglycinamide formyltransferase, gene purT (SG1272), UniProt Q2NTH8, EC 6.3.1.21
  N(1)-(5-phospho-beta-D-ribosyl)glycinamide + formate + ATP => N(2)-formyl-N(1)-(5-phospho-beta-D-ribosyl)glycinamide + ADP + phosphate + H(+) [RHEA:24829]
  Function: Involved in the de novo purine biosynthesis. Catalyzes the transfer of formate to 5-phospho-ribosyl-glycinamide (GAR), producing 5-phospho-ribosyl-N-formylglycinamide (FGAR). Formate is provided by PurU via hydrolysis of 10-formyl-tetrahydrofolate.
  Evidence for the pathway: by sequence model

Sub-pathway: 5-amino-1-(5-phospho-D-ribosyl)imidazole from N(2)-formyl-N(1)-(5-phospho-D-ribosyl)glycinamide
Step 1 of 2: Phosphoribosylformylglycinamidine synthase, gene purL (SG1778), UniProt Q2NS22, EC 6.3.5.3
  N(2)-formyl-N(1)-(5-phospho-beta-D-ribosyl)glycinamide + L-glutamine + ATP + H2O = 2-formamido-N(1)-(5-O-phospho-beta-D-ribosyl)acetamidine + L-glutamate + ADP + phosphate + H(+) [RHEA:17129]
  Location: Cytoplasm
  Function: Phosphoribosylformylglycinamidine synthase involved in the purines biosynthetic pathway. Catalyzes the ATP-dependent conversion of formylglycinamide ribonucleotide (FGAR) and glutamine to yield formylglycinamidine ribonucleotide (FGAM) and glutamate.
  Evidence for the pathway: by sequence model
Step 2 of 2: Phosphoribosylformylglycinamidine cyclo-ligase, gene purM (SG1732), UniProt Q2NS68, EC 6.3.3.1
  2-formamido-N(1)-(5-O-phospho-beta-D-ribosyl)acetamidine + ATP = 5-amino-1-(5-phospho-beta-D-ribosyl)imidazole + ADP + phosphate + H(+) [RHEA:23032]
  Location: Cytoplasm
  Evidence for the pathway: by sequence model

Pathway: IMP biosynthesis via de novo pathway (purine metabolism) in Sodalis glossinidius (strain morsitans).
